Aspartate (cpd19181) in ModelSEED biochemistry

formula C4H6NO4, charge -1, mass 133.0; SMILES [NH3+]C(CC(=O)[O-])C(=O)[O-]; InChIKey CKLJMWTZIZZHCS-UHFFFAOYSA-M

Synonyms: Aspartic acid; beta-aspartate

KEGG C16433; MetaCyc CPD-12992

Formed in:
- H2O => Aspartate (rxn18074, EC 3.4.19.5)
- H2O + CPD-12991 <=> Aspartate + Amino-Acids-20 (rxn26043, EC 3.4.19.-)
- L-Glutamate + Oxaloacetate <=> 2-Oxoglutarate + Aspartate (rxn33948, EC 2.6.1.1)
- H2O + Asparagine => NH3 + Aspartate (rxn33950, EC 3.5.1.1)
- L-Glutamate [inside] + H+ [inside] + Mitochindrial Aspartate [outside] <=> L-Glutamate [outside] + H+ [outside] + Aspartate [inside] (rxn34103)
- ADP [inside] + Aspartate [outside] => ATP [inside] + Aspartate [inside] (rxn34112)
- ADP [inside] + Aspartate [inside] => ATP [inside] + Aspartate [outside] (rxn34113)
Consumed in:
- ATP + Glutamine + Aspartate => PPi + AMP + L-Glutamate + Asparagine (rxn33951, EC 6.3.5.4)
- ATP + Aspartate <=> ADP + Aspartyl-4-phosphate (rxn33955, EC 2.7.2.4)
- ATP + Citrulline + Aspartate <=> PPi + AMP + Arginosuccinate (rxn33988, EC 6.3.4.5)
- Carbamoylphosphate + Aspartate <=> Phosphate + H+ + N-Carbamoyl-L-aspartate (rxn34027, EC 2.1.3.2)
- ATP + 5'-Phosphoribosyl-4-carboxy-5-aminoimidazole + Aspartate => ADP + Phosphate + 2 H+ + SAICAR (rxn34058, EC 6.3.2.6)
- GTP + IMP + Aspartate <=> Phosphate + GDP + 2 H+ + Adenylosuccinate (rxn34059, EC 6.3.4.4)